Reaction: (E)-2-benzylidenesuccinyl-CoA + a reduced electron-transfer flavoprotein = an oxidized electron-transfer flavoprotein + (R)-2-benzylsuccinyl-CoA
Not balanced or not checked.
Compounds:
- (E)-2-benzylidenesuccinyl-CoA (MNXM1371828; metacycM:E-PHENYLITACONYL-COA), C32H39N7O19P3S, charge -5, SMILES CC(C)(COP(=O)([O-])OP(=O)([O-])OC[C@H]1O[C@@H](N2C=NC3=C2N=CN=C3N)[C@H](O)[C@@H]1OP(=O)([O-])[O-])[C@@H](O)C(=O)NCCC(=O)NCCSC(=O)/C(=C\C1=CC=CC=C1)CC(=O)[O-]
- a reduced electron-transfer flavoprotein (MNXM2229; metacycM:ETF-Reduced), C13H13N4O2*, charge 0, SMILES [*]CN1C2=C(C=C(C)C(C)=C2)NC2=C1NC(=O)NC2=O
- an oxidized electron-transfer flavoprotein (MNXM53428; metacycM:ETF-Oxidized), C13H10N4O2*, charge -1, SMILES [*]CN1C2=CC(C)=C(C)C=C2N=C2C(=O)[N-]C(=O)N=C21
- (R)-2-benzylsuccinyl-CoA (MNXM733503; chebi:57253), C32H41N7O19P3S, charge -5, SMILES CC(C)(COP(=O)([O-])OP(=O)([O-])OC[C@H]1O[C@@H](N2C=NC3=C2N=CN=C3N)[C@H](O)[C@@H]1OP(=O)([O-])[O-])[C@@H](O)C(=O)NCCC(=O)NCCSC(=O)[C@@H](CC(=O)[O-])CC1=CC=CC=C1

The same reaction in each source database:
- MetaCyc: (R)-benzylsuccinyl-CoA + an oxidized electron-transfer flavoprotein + H+ => (E)-2-benzylidenesuccinyl-CoA + a reduced electron-transfer flavoprotein

Names: (R)-benzylsuccinyl-CoA dehydrogenase
EC numbers: 1.3.8.3 ((R)-benzylsuccinyl-CoA dehydrogenase)
Source identifiers: MetaCyc RXN-865
MetaNetX MNXR197129
